Pathway figure: SSADH Deficiency: Review of the Natural History Study
Paper: SSADH Deficiency: Review of the Natural History Study. Phillip L Pearl, et al. J Child Neurol. :883073820981262-883073820981262. PMC8254814, F1
Possible Homo sapiens genes, matched automatically to the figure's text: CD36, FAT1, GAD1, GAD2, ABAT, ALDH5A1

Caption: The metabolic pathway of gamma-aminobutyric acid (GABA)1. Glutaminase2. Glutamic Acid Decarboxylase3. Homocarnosinase/Carnosinase4. GABA Transaminase5. Succinic Semialdehyde Dehydrogenase6. Tricarboxylic Acid Cycle
